Reaction catalysed:
- L-isoleucine + 2-oxoglutarate + O2 = 3(1)-hydroxy-L-isoleucine + succinate + CO2
Rhea reactions: L-isoleucine + 2-oxoglutarate + O2 = 3(1)-hydroxy-L-isoleucine + succinate + CO2 (RHEA:63872)
Cofactors recorded on its proteins: L-ascorbate (1), Fe(2+) (1)

Swiss-Prot proteins (1 in 1 organisms):
- Pantoea ananatis (strain AJ13355): hilA (A0A0H3L1B8)

This is EC 1.14.11.74, L-isoleucine 3(1)-dioxygenase.
Other names: L-isoleucine 4'-dioxygenase
Class: Oxidoreductases (EC 1.-.-.-) > Acting on paired donors, with incorporation or reduction of molecular oxygen. The oxygen incorporated need not be derived from O2 (EC 1.14.-.-) > With 2-oxoglutarate as one donor, and incorporation of one atom each of oxygen into both donors (EC 1.14.11.-)
Comments:
- Requires Fe(2+) and ascorbate.
- The enzyme has been characterized from the bacterium Pantoea ananatis.
